Erythromycin
Pan troglodytes, Comparative Toxicogenomics Database, MeSH D004917

Interactions in context:
- Erythromycin inhibits the reaction [CYP3A4 protein results in increased oxidation of 7-benzyloxy-4-trifluoromethylcoumarin] (PMID 19299527)
